Delphinidin 3-O-(6''-O-malonyl)-beta-D-glucoside
KEGG compound C16301

[Properties]
Formula: C24H23O15
Exact mass: 551.1037
Mol weight: 551.4304

[Reactions]
Delphinidin 3-O-(6''-O-malonyl)-beta-D-glucoside + Malonyl-CoA <=> Delphinidin 3-O-3'',6''-O-dimalonylglucoside + CoA (R07886, EC 2.3.1.-)
Delphinidin 3-O-(6''-O-malonyl)-beta-D-glucoside + UDP-glucose <=> Delphinidin 3-O-(6''-O-malonyl)-beta-glucoside-3'-O-beta-glucoside + UDP (R07913, EC 2.4.1.238, 2.4.1.249)
Delphinidin 3-O-glucoside + Malonyl-CoA <=> Delphinidin 3-O-(6''-O-malonyl)-beta-D-glucoside + CoA (R07938, EC 2.3.1.171)
2 UDP-glucose + Delphinidin 3-O-(6''-O-malonyl)-beta-D-glucoside <=> 2 UDP + Ternatin C5 (R10063, EC 2.4.1.249)

[Pathways]
Anthocyanin biosynthesis (map00942)

[Classification]
Lipids > PK  Polyketides > PK12 Flavonoids > PK1201 Anthocyanidins
Phytochemical compounds > Flavonoids > Flavonoids > Anthocyanidins and anthocyanins
Glycosides > O-glycosides > Anthocyanin glycosides > Glycosylated delphinidin
Dietary phytochemicals [br08012.html] > Flavonoids

[Cross-references]
PubChem: 47205609
ChEBI: 55334
LIPIDMAPS: LMPK12010292
KNApSAcK: C00006877
NIKKAJI: J727.275H
